zotepine
Homo sapiens, Comparative Toxicogenomics Database, MeSH C022172

Zotepine results in decreased expression of protein:
- PRL (PMID 18063941)
